Probable mechanism of antiobesity activity of mistletoe
Biological activity of mistletoe: in vitro and in vivo studies and mechanisms of action. Anna Szurpnicka, et al. Arch Pharm Res. 2020;43(6):593-629. PMC7340679, Fig. 7

Probable mechanism of antiobesity activity of mistletoe. LPL converts triacylglycerides into free fatty acids. Free fatty acids are moved into the cell and activated to acyl-CoA. CPT1 converts acyl-CoA to acylcarnitine, which is transported into the mitochondria by CAT. CPT2 converts acylcarnitine back to acyl-CoA, and then acyl-CoA enters β-oxidation pathway. Acetyl-CoA goes into TCA cycle. Citrate exits mitochondria and is converted to acetyl-CoA, which is carboxylated to malonyl-CoA by ACC. FAS undergoes the reductive synthesis of palmitate which is converted to palmitiyl-CoA leading to formation of triacylogliceryes. Additionally, malonyl-CoA inhibits CPT-1. Mistletoe decreases expression of FAS, ACC, ACS and LPL and decreases SREBP-1c, C/EBP-α, and PPAR-γ mRNA expression

Automatic matches of the figure's words to Homo sapiens gene names (unchecked): LPL, CAT, FAS
